Pathway figure: Conceptual overview of immune checkpoint pathways highlighting BTLA as an emerging therapeutic target
Paper: BTLA: An Emerging Immune Checkpoint Target in Cancer Immunotherapy. Ming-Cheng Chang, et al. Pharmaceuticals (Basel). 2025 Dec;18(12). PMC12736104, F1
Text mining of the figure suggests these Homo sapiens genes: BTLA, AN, LAG3, TIGIT

Caption: Conceptual overview of immune checkpoint pathways highlighting BTLA as an emerging therapeutic target. This illustration presents established inhibitory checkpoints—PD-1/PD-L1, CTLA-4/CD80-86, LAG-3, TIM-3, and TIGIT—on T cells that interact with tumor or antigen-presenting cells. BTLA is emphasized as a distinct member of the CD28 superfamily that engages HVEM in a bidirectional signaling manner. This BTLA–HVEM axis contributes to tumor immune evasion yet remains an underexplored mechanism and therapeutic opportunity, underscoring the rationale for deeper investigation into its biology and translational potential in cancer immunotherapy
